Post-Transcriptional Regulation of Interferons and Their Signaling Pathways
Post-Transcriptional Regulation of Interferons and Their Signaling Pathways. Ram Savan. J Interferon Cytokine Res. 2014 May 1;34(5):318-329. PMC4015472, FIG. 3.

IFN-γ gene expression and signaling are modulated by miRNAs and ARE-binding proteins. IFN-γ is primarily induced in NK and T cells by multiple stimuli including cytokine ligation and TCR engagement. Induction of IFN-γ is mediated by several transcription factors including T-bet, Eomes, and PI3K. IFN-γ signals in an autocrine or paracrine fashion on all nucleated cells by activating JAK1 and JAK2 upon engagement of IFN-γ-receptor (IFNGR, composed of IFNGR1 and IFNGR2 subunits). Phosphorylation of the IFN-γ-receptor by JAK1/2 leads to the recruitment and activation of STAT1. Homodimers of phosporylated STAT1 translocate into nucleus and bind to GAS sequences in the promoters of ISGs and miRNAs to activate their transcription. The 3′ UTR of IFN-γ contains AREs that alter mRNA stability by recruiting ARE-BPs such as TTP, HuR, and GAPDH. miR-29 and miR-155 have also been extensively implicated in modulating transcription, post-transcription events, and signaling of IFN-γ. miR-29, a highly expressed miRNA in immune cells, regulates IFN-γ expression by targeting the 3′ UTR of a transcription factor Eomes. In contrast, miR-155 induced by IL-18, CD16, and TCR stimulation enhances IFN-γ expression by downregulating SHIP1, a negative regulator of PI3K. miR-155 has been reported to have both positive and negative regulatory effects on IFN-γ signaling, while miR-155 suppresses IFN-γ mediated signaling by targeting the 3′ UTR of IFNGR1 and decreasing surface expression of IFN-γ-receptor; it can augment IFN-γ-mediated signaling by downregulating SOCS1, negative regulator of Jak/STAT signaling pathway. Jak, Janus kinase; TTP, tristetraprolin; HuR, Hu-Antigen R; GAPDH, glyceraldehyde 3-phosphate dehydrogenase; Eomes, eomesodermin; IL-18, interleukin 18; CD, cluster of differentiation; TCR, T-cell receptor; SHIP1, phosphatidylinositol polyphosphate 5-phosphatase; PI3K, phosphoinositide 3-kinase.

Automatic matches of the figure's words to Homo sapiens gene names (unchecked): IFNG, JAK2, STAT4, JAK1, IFNGR1, GAPDH, STAT1, EOMES, MIR762, IFNGR2
